Lipid IV(A) biosynthesis in Sinorhizobium medicae (strain WSM419) (Ensifer medicae)

Class: Glycolipid biosynthesis

Sub-pathway: lipid IV(A) from (3R)-3-hydroxytetradecanoyl-[acyl-carrier-protein] and UDP-N-acetyl-alpha-D-glucosamine
Step 1 of 6: Acyl-[acyl-carrier-protein]--UDP-N-acetylglucosamine O-acyltransferase, gene lpxA (Smed_1141), UniProt A6U8L2, EC 2.3.1.129
  a (3R)-hydroxyacyl-[ACP] + UDP-N-acetyl-alpha-D-glucosamine = a UDP-3-O-[(3R)-3-hydroxyacyl]-N-acetyl-alpha-D-glucosamine + holo-[ACP] [RHEA:67812]
  Location: Cytoplasm
  Evidence for the pathway: by sequence model
Step 6 of 6: Tetraacyldisaccharide 4'-kinase, gene lpxK (Smed_0426), UniProt A6U6K3, EC 2.7.1.130
  a lipid A disaccharide + ATP = a lipid IVA + ADP + H(+) [RHEA:67840]
  Function: Transfers the gamma-phosphate of ATP to the 4'-position of a tetraacyldisaccharide 1-phosphate intermediate (termed DS-1-P) to form tetraacyldisaccharide 1,4'-bis-phosphate (lipid IVA).
  Evidence for the pathway: by sequence model
